Organism: Mus musculus
Source: PhosphoSitePlus regulatory sites

Modified sites with a known effect (1):
- K189 acetylation: CNKYERLkASQVAIG | process: cytoskeletal reorganization | PMID 37450577

Protein: Scin (scinderin)
Protein type: Motility/polarity/chemotaxis
UniProt: Q60604
